MNXR206132: reaction in the MetaNetX namespace

Reaction: N-acetyl-beta-neuraminate + Ganglioside GM3 (d18:1/12:0) + H(+) = Ganglioside GD3 (d18:1/12:0) + H2O
Mass and charge balanced.

The same reaction in each source database:
- VMH NEU35e: Water + GD3 => N-acetylneuraminate + alpha-N-acetylneuraminosyl-(2->3)-beta-D-galactosyl-(1->4)-beta-D-glucosylceramide(1-)
